FLP1 (SGD:S000029654)
Organism: Saccharomyces cerevisiae S288C
Type: Gene Ontology causal activity model

Annotated activities:
- FLP1 has DNA binding, bending; part of plasmid recombination (occurs in nucleus) [mutant phenotype: PMID 2648010]
- FLP1 has DNA topoisomerase type I (single strand cut, ATP-independent) activity; part of plasmid recombination (occurs in nucleus) [direct assay: PMID 9660956]
- FLP1 has RNA-DNA hybrid ribonuclease activity; part of plasmid recombination (occurs in nucleus) [direct assay: PMID 9660956]
- FLP1 has double-stranded DNA binding; part of plasmid recombination (occurs in nucleus) [direct assay: PMID 2427927]
- FLP1 has single-stranded DNA binding; part of plasmid recombination (occurs in nucleus) [direct assay: PMID 9469845]
- FLP1 has site-specific recombinase activity; part of plasmid recombination (occurs in nucleus) [direct assay: PMID 6286142]